Organism: Homo sapiens

Steps:

1. Defective RDH12 does not reduce atRAL to atROL
Failed reaction: it does not take place, and no products form. Normal inputs: NADPH + atRAL + H+
Compartment: cytosol
Defective catalyst: RDH12 LOF variants [photoreceptor inner segment membrane], lacking its normal all-trans-retinol dehydrogenase (NADP+) activity (EC 1.1.1.300)
Retinol dehydrogenase RDH12 mediates the reversible, NADP(H)-dependent reduction of all-trans-retinal (atRAL) or 11-cis-retinal (11cRAL) to all-trans-retinol (atROL) or 11-cis-retinol (11cROL) respectively in photoreceptor cells.
Defects in RDH12 cause Leber congenital amaurosis type 13 (LCA13; MIM:612712). LCA defects are early-onset and severe retinal degenerations that are responsible for the most common cause of congenital blindness in infants and children. Mutants that abolish RDH12 activity to result in LCA13 are Y226C, Q189X (Janecke et al, 2004), p.Ala269fxX270 (Perault et al. 2004, Janecke et al, 2004) and H151N (Perault et al. 2004).
Defects in RDH12 cause retinitis pigmentosa type 53 (RP53; MIM:612712), an autosomal recessive retinal dystrophy characterised by retinal pigment deposits and primary loss of rod photoreceptor cells followed by secondary loss of cone photoreceptor cells. The A126V mutant causes RP53 (Benayoun et al. 2009).
Where:
  atRAL = all-trans-retinal
  RDH12 LOF variants = any of RDH12 H151N, RDH12 Q189*, RDH12 Y226C, RDH12 A269Gfs*2, RDH12 A126V
  RDH12 A269Gfs*2: with Replacement of residues 269 to 269 by G
Evidence (PubMed): 19140180, 15258582, 15322982

Genes (1): RDH12

Name of the pathway: Defective visual phototransduction due to RDH12 loss of function
Reactome R-HSA-9918440

Parent pathway: Retinoid cycle disease events

Retinol dehydrogenase RDH12 mediates the reversible, NADP(H)-dependent reduction of all-trans-retinal (atRAL) or 11-cis-retinal (11cRAL) to all-trans-retinol (atROL) or 11-cis-retinol (11cROL) respectively in photoreceptor cells.
Defects in RDH12 cause Leber congenital amaurosis type 13 (LCA13; MIM:612712). LCA defects are early-onset and severe retinal degenerations that are responsible for the most common cause of congenital blindness in infants and children (Janecke et al. 2004; Perrault et al. 2004).
Defects in RDH12 cause retinitis pigmentosa type 53 (RP53; MIM:612712), an autosomal recessive retinal dystrophy characterised by retinal pigment deposits and primary loss of rod photoreceptor cells followed by secondary loss of cone photoreceptor cells (Benayoun et al. 2009).
Evidence (PubMed): 19140180, 15258582, 15322982